Organism: Saccharomyces cerevisiae S288C

Function
Transports carnitine, acetylcarnitine, propionylcarnitine and to a much lower extent medium- and long-chain acylcarnitines.

Transport
L-Palmitoylcarnitine: Cytoplasm => Mitochondrial Matrix; transporter in Mitochondrial Inner Membrane

Enzyme or complex: Mitochondrial carnitine carrier (CRC1, UniProt Q12289)